Organism: Saccharomyces cerevisiae S288C
Source: YHTP2008, clusters from affinity purification and mass spectrometry

Subunits:
1. CYS4
2. MSS51
3. SDS23
4. SSC1
5. TIM44

Related known complex: Endonuclease SceI, mitochondrial; TIM - transport across the inner membrane; Mitochondrial translation complexes; Cox14p-Cox1p-Mss51p complex

Complex: High-throughput cluster 74